Beta-Alanine metabolism in Homo sapiens
Subsystem of Recon3D, a genome-scale metabolic model of Homo sapiens. It holds 10 reactions and 15 genes.

reaction | equation | compartment | EC | gene rule | PMID
Aspartate 1-decarboxylase | L-Aspartate + H+ -> Beta-Alanine + CO2 | cytosol | 4.1.1.15, 4.1.1.11 | GAD1 or GAD1 | -
L-Histidine:beta-alanine ligase (AMP-forming) Alanine and aspartate metabolism / Histidine metabolism / beta-Alanine metabolism EC:6.3.2.11 | Beta-Alanine + ATP + L-Histidine -> AMP + L-Carnosine + H+ + Diphosphate | cytosol | - | CARNS1 | -
Nalpha-(beta-alanyl)-L-histidine hydrolase IR | L-Carnosine + H2O -> Beta-Alanine + L-Histidine | cytosol | - | CNDP1 or CNDP2 | -
3-Aminopropanoate:2-oxoglutarate aminotransferase (m) | 2-Oxoglutarate + Beta-Alanine <-> L-Glutamate + Malonate semialdehyde | mitochondria | 2.6.1.55, 2.6.1.19 | ABAT or ABAT | -
Spermine oxidase | H2O + O2 + Spermine -> Beta-Aminopropion aldehyde + Hydrogen peroxide + Spermidine | cytosol | - | - | -
Aldehyde Dehydrogenase (NAD+) | Beta-Aminopropion aldehyde + H2O + NADP+ -> Beta-Alanine + 2 H+ + NADPH | cytosol | - | ALDH3A2 or ALDH2 or ALDH1B1 or ALDH9A1 or ALDH7A1 | -
Beta-Aminopropion aldehyde NAD+ oxidoreductase | Beta-Aminopropion aldehyde + H2O + NAD+ -> Beta-Alanine + 2 H+ + NADH | cytosol | - | ALDH1A2 or ALDH7A1 or ALDH1A1 or ALDH3A2 or ALDH1A2 or ALDH9A1 or ALDH1A2 | -
Spermidine:(acceptor) oxidoreductase | H2O + O2 + Spermidine -> 1 3 Diaminopropane + 4-Aminobutanal + Hydrogen peroxide | cytosol | - | - | -
1,3-Diaminopropane:oxygen oxidoreductase (deaminating) | 1 3 Diaminopropane + H2O + O2 -> Beta-Aminopropion aldehyde + Hydrogen peroxide + Ammonium | cytosol | - | AOC3 or AOC1 or AOC2 or AOC2 | -
Aminobutyraldehyde dehydrogenase | 4-Aminobutanal + H2O + NAD+ -> 4-Aminobutanoate + 2 H+ + NADH | cytosol | 1.2.1.19, 1.2.1.3, 1.2.1.- | ALDH9A1 | -

Genes: AOC3, AOC1, AOC2, CNDP1, CNDP2, GAD1, ALDH3A2, ALDH2, ALDH1B1, ALDH9A1, ALDH7A1, ABAT, ALDH1A2, ALDH1A1, CARNS1